RHEA:40799: 2-methylpropanoyl-CoA + H2O = 2-methylpropanoate + CoA + H(+)

Left side:
- 2-methylpropanoyl-CoA [isobutyryl-CoA(4−)]: CHEBI:57338; formula C25H38N7O17P3S, charge -4; SMILES CC(C)C(=O)SCCNC(=O)CCNC(=O)[C@H](O)C(C)(C)COP(=O)([O-])OP(=O)([O-])OC[C@H]1O[C@@H](n2cnc3c(N)ncnc32)[C@H](O)[C@@H]1OP(=O)([O-])[O-]
- H2O [water]: CHEBI:15377; formula H2O, charge 0; SMILES O
Right side:
- 2-methylpropanoate [isobutyrate]: CHEBI:48944; formula C4H7O2, charge -1; SMILES CC(C)C(=O)[O-]
- CoA [coenzyme A(4−)]: CHEBI:57287; formula C21H32N7O16P3S, charge -4; SMILES CC(C)(COP(=O)([O-])OP(=O)([O-])OC[C@H]1O[C@@H](n2cnc3c(N)ncnc32)[C@H](O)[C@@H]1OP(=O)([O-])[O-])[C@@H](O)C(=O)NCCC(=O)NCCS
- H(+) [hydron]: CHEBI:15378; formula H, charge 1; SMILES [H+]
Reaction SMILES (left to right): CC(C)C(=O)SCCNC(=O)CCNC(=O)[C@H](O)C(C)(C)COP(=O)([O-])OP(=O)([O-])OC[C@H]1O[C@@H](N2C=NC3=C2N=CN=C3N)[C@H](O)[C@@H]1OP(=O)([O-])[O-].[H]O[H]>>CC(C)C(=O)[O-].CC(C)(COP(=O)([O-])OP(=O)([O-])OC[C@H]1O[C@@H](N2C=NC3=C2N=CN=C3N)[C@H](O)[C@@H]1OP(=O)([O-])[O-])[C@@H](O)C(=O)NCCC(=O)NCCS.[H+]
Status: approved, chemically balanced.
Gene Ontology function: GO:0141126 short-chain fatty acyl-CoA hydrolase activity
Specific form of: a short-chain fatty acyl-CoA + H2O = a short-chain fatty acid + CoA + H(+) (RHEA:68180)

Enzymes curated in Swiss-Prot (5 proteins, 4 organisms):
- Homo sapiens (Human): ACOT8, Acyl-coenzyme A thioesterase 8 (O14734; physiological direction left-to-right; experimental; PMID:10944470); ACOT9, Acyl-coenzyme A thioesterase 9, mitochondrial (Q9Y305; physiological direction left-to-right; by similarity)
- Humulus lupulus (European hop): TE4, Acyl-coenzyme A thioesterase 4, mitochondrial (S4TF94; physiological direction left-to-right; experimental; PMID:23300257)
- Mus musculus (Mouse): Acot9, Acyl-coenzyme A thioesterase 9, mitochondrial (Q9R0X4; physiological direction left-to-right; experimental; PMID:23864032)
- Bos taurus (Bovine): ACOT9, Acyl-coenzyme A thioesterase 9, mitochondrial (Q3SWX2; physiological direction left-to-right; by similarity)

Literature: PMID:23300257, PMID:10944470
